Lmx1b (MGI:MGI:1100513)
Organism: Mus musculus
Type: Gene Ontology causal activity model

Annotated activities:
- Lmx1b acts causally upstream of or within central nervous system neuron development (results in development of brainstem nucleus) [mutant phenotype: PMID 17151281]
- Lmx1b acts causally upstream of or within trabecular meshwork development [mutant phenotype: PMID 20568247]
- Lmx1b acts causally upstream of or within midbrain development [mutant phenotype: PMID 21752929]
- Lmx1b acts causally upstream of or within regulation of gene expression [mutant phenotype: PMID 20589901]
- Lmx1b acts causally upstream of or within neuron migration (occurs in dorsal grey horn; results in movement of CNS neuron (sensu Vertebrata)) [mutant phenotype: PMID 15229182]
- Lmx1b acts causally upstream of or within organ growth (occurs in tectum) [mutant phenotype: PMID 17166916]
- Lmx1b acts causally upstream of or within camera-type eye development [mutant phenotype: PMID 10660670]
- Lmx1b acts causally upstream of or within cell population proliferation (occurs in rhombomere 1) [mutant phenotype: PMID 17166916]
- Lmx1b acts causally upstream of or within positive regulation of transcription by RNA polymerase II (input Fgf8) [mutant phenotype: PMID 17166916]
- Lmx1b acts causally upstream of or within neuron differentiation [mutant phenotype: PMID 12897786]
- Lmx1b acts causally upstream of or within cell population proliferation (occurs in tectum) [mutant phenotype: PMID 17166916]
- Lmx1b acts causally upstream of or within dopaminergic neuron differentiation [mutant phenotype: PMID 21752929]
- Lmx1b acts causally upstream of or within positive regulation of transcription by RNA polymerase II (input Pax2) [mutant phenotype: PMID 17166916]
- Lmx1b acts causally upstream of or within neuron differentiation (occurs in dorsal grey horn; results in acquisition of features of CNS neuron (sensu Vertebrata)) [mutant phenotype: PMID 15229182]
- Lmx1b acts causally upstream of or within collagen fibril organization [mutant phenotype: PMID 10660670]
- Lmx1b acts causally upstream of or within positive regulation of transcription by RNA polymerase II (input En1) [mutant phenotype: PMID 17166916]
- Lmx1b acts causally upstream of or within limb morphogenesis [mutant phenotype: PMID 20589901]
- Lmx1b acts causally upstream of or within cerebellum morphogenesis [mutant phenotype: PMID 17166916]
- Lmx1b acts causally upstream of or within regulation of transcription by RNA polymerase II (input Phox2a) [direct assay: PMID 21752929]
- Lmx1b acts causally upstream of or within organ growth (occurs in cerebellum) [mutant phenotype: PMID 17166916]
- Lmx1b acts causally upstream of or within camera-type eye development (results in development of eye anterior segment) [mutant phenotype: PMID 20568247]
Other statements:
- Lmx1b (located in nucleus) [direct assay: PMID 18076286]